5-hydroxytryptamine:oxygen 2,3-dioxygenase (indole-decyclizing)
KEGG reaction R02909

## Equation
Serotonin + Oxygen <=> Formyl-5-hydroxykynurenamine

## Compounds
* Oxygen (C00007, O2)
* Serotonin (C00780, C10H12N2O)
* Formyl-5-hydroxykynurenamine (C05647, C10H12N2O3)

## Substrate-product pairs
* Serotonin / Formyl-5-hydroxykynurenamine (RC00356)

## Pathways
* Tryptophan metabolism (map00380)

## Enzymes
* indoleamine 2,3-dioxygenase (EC 1.13.11.52)

## Orthologs
* indoleamine 2,3-dioxygenase (IDO, INDO, K00463): human IDO2, IDO1; budding yeast BNA2
